Pathway: protein pupylation
Organism: Pseudarthrobacter chlorophenolicus (strain ATCC 700700 / DSM 12829 / CIP 107037 / JCM 12360 / KCTC 9906 / NCIMB 13794 / A6) (Arthrobacter chlorophenolicus)

Class: Protein modification

Member: Pup--protein ligase, gene pafA (Achl_1921), UniProt B8H8L8, EC 6.3.1.19
  ATP + [prokaryotic ubiquitin-like protein]-L-glutamate + [protein]-L-lysine = ADP + phosphate + N(6)-([prokaryotic ubiquitin-like protein]-gamma-L-glutamyl)-[protein]-L-lysine.
  Function: Catalyzes the covalent attachment of the prokaryotic ubiquitin-like protein modifier Pup to the proteasomal substrate proteins, thereby targeting them for proteasomal degradation. This tagging system is termed pupylation. The ligation reaction involves the side-chain carboxylate of the C-terminal glutamate of Pup and the side-chain amino group of a substrate lysine.
  Evidence for the pathway: by sequence model
